MNXR188918: Thymidylate synthase (FAD dependent)

Reaction: (6R)-5,10-methylene-5,6,7,8-tetrahydrofolate (MNXM1102150) + H(+) (MNXM1) + dUMP (MNXM234) + NADPH (MNXM738702) = (6S)-5,6,7,8-tetrahydrofolate (MNXM1103936) + dTMP (MNXM257) + NADP(+) (MNXM5)
Mass and charge balanced.
EC numbers: 1.5.1.3 (dihydrofolate reductase); 2.1.1.148 (thymidylate synthase (FAD)); 2.1.1.45 (thymidylate synthase)

The same reaction in each source database:
- BiGG TMDS3 (Thymidylate synthase (FAD dependent)): DTMP C10H13N2O8P + Nicotinamide adenine dinucleotide phosphate + 5,6,7,8-Tetrahydrofolate = DUMP C9H11N2O8P + H+ + 5,10-Methylenetetrahydrofolate + Nicotinamide adenine dinucleotide phosphate - reduced
- KEGG R06613 (5,10-methylenetetrahydrofolate,NADPH:dUMP C-methyltransferase): 5,10-Methylenetetrahydrofolate + dUMP + NADPH + H+ <=> Tetrahydrofolate + dTMP + NADP+
- Rhea 29043: dUMP + (6R)-5,10-methylene-5,6,7,8-tetrahydrofolate + NADPH + H(+) = dTMP + (6S)-5,6,7,8-tetrahydrofolate + NADP(+)
- SABIO-RK 7840: H+ + NADPH + 5,10-Methylenetetrahydrofolate + dUMP = dTMP + NADP+ + 5,6,7,8-Tetrahydrofolate
- ModelSEED rxn37797 (RXN-8850.d): NADPH + H+ + 5-10-Methylenetetrahydrofolate + dUMP = NADP + Tetrahydrofolate + dTMP
